sulfoacetate degradation

Source: MetaCyc pathway diagram

Identifier: PWY-6593

Processes:
1. coenzyme A + ATP + sulfoacetate => diphosphate + AMP + sulfoacetyl-CoA
   catalysed by: sulfoacetate-CoA ligase (AMP-forming)
2. H+ + sulfoacetyl-CoA + NADPH <=> coenzyme A + NADP+ + sulfoacetaldehyde
   catalysed by: sulfoacetaldehyde dehydrogenase (acylating)
